MIBiG BGC0000977: cyclopiazonic acid, 2-oxocyclopiazonic acid

Organism: Aspergillus oryzae (NCBI taxon 5062)
Biosynthetic class: NRPS, Type I; PKS
Locus: AB506492.1
Annotation: completeness unknown, quality questionable.

Compounds
cyclopiazonic acid: also called α-cyclopiazonic acid; C20H20N2O3, 336.1474 Da; class Tryptophan-derived; SMILES CC(=O)C1=C([C@@H]2[C@@H]3[C@@H](CC4=C5C3=CNC5=CC=C4)C(N2C1=O)(C)C)O; bioactivity: cytotoxic at 0.085 micromolar; structure evidence: Mass spectrometry [doi:10.1002/cbic.201000672]; Experimental values match with authentic standard [doi:10.1002/cbic.201000672]; database ids npatlas:NPA015449, pubchem:54682463
2-oxocyclopiazonic acid: class Tryptophan-derived; SMILES CC(C1=C(O)[C@@H]2C3[C@H](C(C)(C)N2C1=O)CC4=C5[C@@]3([H])C(NC5=CC=C4)=O)=O; structure evidence: Mass spectrometry [doi:10.1002/cbic.201000672]; Experimental values match with authentic standard [doi:10.1002/cbic.201000672]; NMR [doi:10.1002/cbic.201000672]

Genes, in cluster order
cpaT (BAK26557.1; 496 aa, - strand): putative MFS multidrug transporter. predicted role: transport
cpaM (BAK26558.1; 434 aa, - strand): hypothetical protein
cpaH (BAK26559.1; 509 aa, + strand): cytochrome P450. predicted role: biosynthetic, additional; domains p450
cpaO (BAK26560.1; 455 aa, + strand): FAD-dependent oxidoreductase
cpaD (BAK26561.1; 437 aa, - strand): dimethylallyltryptophan synthase. predicted role: biosynthetic; domains dmat
cpaA (BAK26562.1; 3907 aa, + strand): PKS-NRPS hybrid. predicted role: biosynthetic; domain order PKS_KS(Iterative-KS) - PKS_AT - PKS_DH - PKS_KR - PP-binding - Condensation_LCL - AMP-binding - PCP - TD
cpaR (BAK26563.1; 598 aa, + strand): putative C6 transcription factor

References: PMID 21608094, doi:10.1002/cbic.201000672, doi:10.1016/j.tiv.2014.04.003